Key findings from this study
Delineating the Triphasic Side Reaction Products in High‐Energy Density Lithium‐Ion Batteries. Chen Liu, et al. Adv Mater. 2025 Aug 23;37(45). PMC12617020, F6

Summary of key findings from this study. The schematic illustrates the formation pathway of triphasic side reaction products between high‐Ni layered oxide cathodes and carbonate‐based electrolytes, highlighting the distinct decomposition routes of EC and EMC, the role of transition‐metal catalysis, and the influence of dopants
